Relations of Homo sapiens ATAD1 in Comparative Toxicogenomics Database, through Pathway Commons
Pathway Commons computed the links between genes from records about chemicals. Many just mean that two genes share a chemical or a treatment in the cited papers.

ATAD1 has its state changed by AQP7 [PMID 11972053, 32406909]; AQP9 [PMID 11972053, 19341753, 32406909]; AS3MT [PMID 28537708, 32406909]; CTSL [PMID 23968587, 32406909]; GSTO1 [PMID 16930657, 32406909]; PNP [PMID 12928150, 19248796, 32406909]; SLCO1B1 [PMID 16479312, 32406909].
ATAD1 is affected by Aflatoxin B2 alpha [PMID 30157460]; CGP 52608 [PMID 28238834]; FR900359 [PMID 37730182]; N(alpha)-methyl-L-tryptophan [PMID 31054353]; Resveratrol [PMID 23557933]; arsenite(3-) [PMID 32406909]; caffeine [PMID 35688186]; coumarin [PMID 35688186]; cyclosporin A [PMID 25562108]; dicrotophos [PMID 28302478]; ivermectin [PMID 32959892]; leflunomide [PMID 28988120]; methylmercury chloride [PMID 28001369]; ozone [PMID 35430440]; testosterone [PMID 33359661]; urethane [PMID 28818685]; valproic acid [PMID 23179753, 25979313, 29154799].
ATAD1 is in a complex with G3BP1; RORA.